Relations of Homo sapiens KLLN in Comparative Toxicogenomics Database, through Pathway Commons

KLLN is affected by 17beta-estradiol [PMID 22574217]; Aflatoxin B2 alpha [PMID 30157460]; aflatoxin B1 [PMID 27153756]; cisplatin [PMID 27392435]; doxorubicin [PMID 25529476, 30031762]; propanal [PMID 26079696]; sunitinib [PMID 31533062]; tunicamycin [PMID 29453283]; urethane [PMID 28818685].